Possible Homo sapiens genes, matched automatically to the figure's text: AMN, FANCE, LYST, ADAM8, FAS

Caption: Metabolic Analysis of Wax, Cutin, Total Free Soluble Lipid, , and in Wild-Type and ams Buds.The wax, cutin, and total soluble lipid amounts expressed as dry weight (μg/mg) in the wild type and ams flower buds. The and amounts relative to standard substance content in each of 100 buds. Error bars indicate sd (n = 5). Some genes (shown in blue on pathway) had been reported as being involved in these metabolic processes; these genes are down in ams, which lead to changes of the corresponding compounds.[See online article for color version of this figure.]
Paper: ABORTED MICROSPORES Acts as a Master Regulator of Pollen Wall Formation in Arabidopsis. Jie Xu, et al. Plant Cell. 2014 Apr;26(4):1544-1556. PMC4036570, F3
Pathway figure: Metabolic Analysis of Wax, Cutin, Total Free Soluble Lipid, , and  in Wild-Type and ams Buds.The wax, cutin, and total soluble lipid amounts expressed as dry weight (μg/mg) in the wild type and ams flower buds
